Crotalid Venoms
Bothrops neuwiedi, Comparative Toxicogenomics Database, MeSH D003435

Crotalid Venoms results in increased cleavage of protein:
- FGA, FGB, FGG (PMID 32841740)

Interactions in context:
- Antivenins inhibits the reaction [Crotalid Venoms results in increased cleavage of and results in increased activity of F10 protein] (PMID 32841740)
- Antivenins inhibits the reaction [Crotalid Venoms results in increased cleavage of and results in increased activity of F2 protein] (PMID 32841740)
